Chlorophyll biosynthesis (light-independent) in Marchantia polymorpha (Common liverwort) (Marchantia aquatica)

Class: Porphyrin-containing compound metabolism

Member: Light-independent protochlorophyllide reductase subunit B, gene chlB, UniProt P26238, EC 1.3.7.7
  chlorophyllide a + oxidized 2[4Fe-4S]-[ferredoxin] + 2 ADP + 2 phosphate = protochlorophyllide a + reduced 2[4Fe-4S]-[ferredoxin] + 2 ATP + 2 H2O [RHEA:28202]
  Cofactors: [4Fe-4S] cluster
  Location: Plastid, chloroplast
  Evidence for the pathway: by sequence model
Member: Light-independent protochlorophyllide reductase iron-sulfur ATP-binding protein, gene chlL, UniProt P06267, EC 1.3.7.7
  chlorophyllide a + oxidized 2[4Fe-4S]-[ferredoxin] + 2 ADP + 2 phosphate = protochlorophyllide a + reduced 2[4Fe-4S]-[ferredoxin] + 2 ATP + 2 H2O [RHEA:28202]
  Cofactors: [4Fe-4S] cluster
  Location: Plastid, chloroplast
  Evidence for the pathway: by sequence model
Member: Light-independent protochlorophyllide reductase subunit N, gene chlN, UniProt P26156, EC 1.3.7.7
  chlorophyllide a + oxidized 2[4Fe-4S]-[ferredoxin] + 2 ADP + 2 phosphate = protochlorophyllide a + reduced 2[4Fe-4S]-[ferredoxin] + 2 ATP + 2 H2O [RHEA:28202]
  Cofactors: [4Fe-4S] cluster
  Location: Plastid, chloroplast
  Evidence for the pathway: by sequence model
